noroxomaritidine synthase
EC 1.14.19.50
Class: Oxidoreductases > Acting on paired donors, with incorporation or reduction of molecular oxygen > With oxidation of a pair of donors resulting in the reduction of O2 to two molecules of water
Systematic name: 4'-O-methylnorbelladine,NADPH---hemoprotein reductase:oxygen oxidoreductase (noroxomaritidine-forming)
Also called: CYP96T1 (gene name)

[Reaction]
(1) 4'-O-methylnorbelladine + [reduced NADPH---hemoprotein reductase] + O2 = (4aR,10bS)-noroxomaritidine + [oxidized NADPH---hemoprotein reductase] + 2 H2O
(2) 4'-O-methylnorbelladine + [reduced NADPH---hemoprotein reductase] + O2 = (4aS,10bR)-noroxomaritidine + [oxidized NADPH---hemoprotein reductase] + 2 H2O

[Reactions in KEGG]
4'-O-Methylnorbelladine + [Reduced NADPH---hemoprotein reductase] + Oxygen <=> (4aR,10bS)-Noroxomaritidine + [Oxidized NADPH---hemoprotein reductase] + 2 H2O (R11483)
4'-O-Methylnorbelladine + [Reduced NADPH---hemoprotein reductase] + Oxygen <=> (4aS,10bR)-Noroxomaritidine + [Oxidized NADPH---hemoprotein reductase] + 2 H2O (R11482)

[Substrates]
4'-O-methylnorbelladine; [reduced NADPH---hemoprotein reductase]; O2

[Products]
(4aR,10bS)-noroxomaritidine; [oxidized NADPH---hemoprotein reductase]; H2O; (4aS,10bR)-noroxomaritidine

[Pathways]
Isoquinoline alkaloid biosynthesis (map00950)
Biosynthesis of secondary metabolites (map01110)

[Comment]
A P-450 (heme-thiolate) enzyme. The enzyme, characterized from Narcissus pseudonarcissus (daffodil), forms the two enantiomers of the Amaryllidacea alkaloid noroxomaritidine by catalysing intramolecular oxidative para-para' phenol coupling. The oxidation involves molecular oxygen without its incorporation into the product.

[Orthologs]
noroxomaritidine synthase (CYP96T1, K21208)

[History]
EC 1.14.19.50 created 2016

[References]
Kilgore MB et al. CYP96T1 of Narcissus sp. aff. pseudonarcissus Catalyzes Formation of the Para-Para' C-C Phenol Couple in the Amaryllidaceae Alkaloids. Front Plant Sci 7:225 (2016) PMID:26941773
